MNXR196597: reaction in the MetaNetX namespace

Reaction: beta-D-GlcNAc-(1->4)-Mur2Ac(oyl-L-Ala-gamma-D-Glu-L-Lys-D-Ala-D-Ala)-di-trans,octa-cis-undecaprenyl diphosphate (MNXM1368194) + ATP (MNXM3) = beta-D-GlcNAc-(1->4)-Mur2Ac(oyl-L-Ala-gamma-D-O-P-Glu-L-Lys-D-Ala-D-Ala)-di-trans,octa-cis-undecaprenyl diphosphate (MNXM1372185) + ADP (MNXM40333)
Mass and charge balanced.
Compounds:
- beta-D-GlcNAc-(1->4)-Mur2Ac(oyl-L-Ala-gamma-D-Glu-L-Lys-D-Ala-D-Ala)-di-trans,octa-cis-undecaprenyl diphosphate (MNXM1368194; chebi:60033), C94H153N8O26P2, charge -3, SMILES CC(=O)N[C@H]1[C@H](O[C@H]2[C@H](O[C@H](C)C(=O)N[C@@H](C)C(=O)N[C@H](CCC(=O)N[C@@H](CCCC[NH3+])C(=O)N[C@H](C)C(=O)N[C@H](C)C(=O)[O-])C(=O)[O-])[C@@H](NC(C)=O)[C@@H](OP(=O)([O-])OP(=O)([O-])OC/C=C(/C)CC/C=C(/C)CC/C=C(/C)CC/C=C(/C)CC/C=C(/C)CC/C=C(/C)CC/C=C(/C)CC/C=C(/C)CC/C=C(\C)CC/C=C(\C)CCC=C(C)C)O[C@@H]2CO)O[C@H](CO)[C@@H](O)[C@@H]1O
- ATP (MNXM3; chebi:30616), C10H12N5O13P3, charge -4, SMILES NC1=NC=NC2=C1N=CN2[C@@H]1O[C@H](COP(=O)([O-])OP(=O)([O-])OP(=O)([O-])[O-])[C@@H](O)[C@H]1O
- beta-D-GlcNAc-(1->4)-Mur2Ac(oyl-L-Ala-gamma-D-O-P-Glu-L-Lys-D-Ala-D-Ala)-di-trans,octa-cis-undecaprenyl diphosphate (MNXM1372185; chebi:143132), C94H153N8O29P3, charge -4, SMILES CC(=O)N[C@H]1[C@H](O[C@H]2[C@H](O[C@H](C)C(=O)N[C@@H](C)C(=O)N[C@H](CCC(=O)N[C@@H](CCCC[NH3+])C(=O)N[C@H](C)C(=O)N[C@H](C)C(=O)[O-])C(=O)OP(=O)([O-])[O-])[C@@H](NC(C)=O)[C@@H](OP(=O)([O-])OP(=O)([O-])OC/C=C(/C)CC/C=C(/C)CC/C=C(/C)CC/C=C(/C)CC/C=C(/C)CC/C=C(/C)CC/C=C(/C)CC/C=C(/C)CC/C=C(\C)CC/C=C(\C)CCC=C(C)C)O[C@@H]2CO)O[C@H](CO)[C@@H](O)[C@@H]1O
- ADP (MNXM40333; chebi:456216), C10H12N5O10P2, charge -3, SMILES NC1=NC=NC2=C1N=CN2[C@@H]1O[C@H](COP(=O)([O-])OP(=O)([O-])[O-])[C@@H](O)[C@H]1O

The same reaction in each source database:
- MetaCyc RXN-11339: Und-PP-[beta-D-GlcNAc-(1->4)]-MurNAc-L-Ala-gamma-D-Glu-L-Lys-D-Ala-D-Ala + ATP => Und-PP-[beta-D-GlcNAc-(1->4)]-MurNAc-L-Ala-gamma-D-O-P-Glu-L-Lys-D-Ala-D-Ala + ADP
- Rhea 59488: beta-D-GlcNAc-(1->4)-Mur2Ac(oyl-L-Ala-gamma-D-Glu-L-Lys-D-Ala-D-Ala)-di-trans,octa-cis-undecaprenyl diphosphate + ATP = beta-D-GlcNAc-(1->4)-Mur2Ac(oyl-L-Ala-gamma-D-O-P-Glu-L-Lys-D-Ala-D-Ala)-di-trans,octa-cis-undecaprenyl diphosphate + ADP
